Reaction: H2O + Geranyl diphosphate <-> Diphosphate + Cyclic monoterpene (SABIO-RK)
MetaNetX Reaction: MNXR172669

Streptomyces coelicolor: 2-methylisoborneol synthase (EC 4.2.3.118), SCO7700 (Q9F1Y6). Source: Biochemistry and molecular genetics of the biosynthesis of the earthy odorant methylisoborneol in Streptomyces coelicolor (PMID 18563898).
  Geranyl diphosphate + H2O => Diphosphate + Cyclic monoterpene; cofactor Mg2+; rate law Michaelis-Menten; recombinant; pH 7, 30 °C; concentration(unknown compound) 6e-07 M, concentration(Geranyl diphosphate) 1.25e-07 to 7.5e-06 M, kcat 3e-05 ± 2e-06 s^-1, concentration(Mg2+) 0.01 M, Km(Geranyl diphosphate) 2.8e-06 ± 5e-07 M